Monoterpenoid Biosynthesis

ModelSEED biochemistry holds 74 reactions in this class.

Broader classes: Terpenoid Biosynthesis; Secondary Metabolite Biosynthesis

Narrower classes: Camphor Biosynthesis; Linalool Biosynthesis

Pathways whose reactions all fall in this class (23):
- (+)-camphor biosynthesis (3 reactions)
- (-)-camphor biosynthesis (4 reactions)
- (3R)-linalool biosynthesis (3 reactions)
- (3S)-linalool biosynthesis (2 reactions)
- (4R)-carvone biosynthesis (4 reactions)
- (4S)-carvone biosynthesis (4 reactions)
- 3-carene biosynthesis (1 reactions)
- bornyl diphosphate biosynthesis (1 reactions)
- fenchol biosynthesis I (6 reactions)
- fenchol biosynthesis II (3 reactions)
- fenchone biosynthesis (4 reactions)
- geraniol and geranial biosynthesis (3 reactions)
- geranyl β-primeveroside biosynthesis (2 reactions)
- geranyl acetate biosynthesis (2 reactions)
- geranyl diphosphate biosynthesis (1 reactions)
- ipsdienol biosynthesis (4 reactions)
- linalool biosynthesis I (3 reactions)
- menthol biosynthesis (19 reactions)
- monoterpene biosynthesis (10 reactions)
- oleoresin monoterpene volatiles biosynthesis (8 reactions)
- perillyl aldehyde biosynthesis (4 reactions)
- superpathway of linalool biosynthesis (4 reactions)
- trichome monoterpenes biosynthesis (7 reactions)